# Rex - Bacillales

Organism: Bacillales
Source: RegPrecise 3
Regulator type: Transcription factor
Regulation mode: repressor
Genomes: Bacillus clausii KSM-K16 (3 genes); Oceanobacillus iheyensis HTE831 (8 genes); Bacillus subtilis subsp. subtilis str. 168 (10 genes); Bacillus cereus ATCC 14579 (9 genes); Geobacillus kaustophilus HTA426 (3 genes); Bacillus halodurans C-125 (2 genes); Bacillus licheniformis DSM 13 (12 genes); Bacillus pumilus SAFR-032 (9 genes); Paenibacillus sp. JDR-2 (7 genes); Bacillus amyloliquefaciens FZB42 (8 genes); Anoxybacillus flavithermus WK1 (10 genes)
Most common sites: ATTGTGCATGAATTCACAAT, TTTGTGAAGTATTGCACAAT, AAAGTGAAATGAATCACAAA, TTTGTGAAATAATGCACAAT, AATGTGAATAATTTCACAAA, TTTGCTCACCAGTTCACAAT

Regulated gene orthologs, most conserved first:
- ldh (L-lactate dehydrogenase (EC 1.1.1.27)): 9 of 11 genomes (ABC2872, OB3279, BSU03050, GK0475, BH3937, BLi00366, BPUM_0277, RBAM_003290, Aflv_0889)
- ndh2 (NADH dehydrogenase (EC 1.6.99.3)): 5 of 11 genomes (ABC2924, GK2953, BLi03392, Pjdr2_4834, Aflv_2402)
- yjlC (Hypothetical protein): 5 of 11 genomes (BSU12280, BC5060, BLi02135, Pjdr2_6270, RBAM_012360)
- ndh (NADH dehydrogenase (EC 1.6.99.3)): 5 of 11 genomes (BSU12290, BC5061, BLi02134, Pjdr2_6269, RBAM_012370)
- lctP (L-lactate permease): 4 of 11 genomes (BSU03060, BH3936, BLi00367, BPUM_0278)
- noxE (NADH oxidase (EC 1.6.99.3)): 3 of 11 genomes (ABC1842, OB3312, Pjdr2_2160)
- cydA (Cytochrome d ubiquinol oxidase subunit I (EC 1.10.3.-)): 3 of 11 genomes (BSU38760, BPUM_3519, RBAM_036010)
- cydB (Cytochrome d ubiquinol oxidase subunit II (EC 1.10.3.-)): 3 of 11 genomes (BSU38750, BPUM_3518, RBAM_036000)
- cydC (ABC membrane transporter (ATP-binding protein) required for cytochrome bd function): 3 of 11 genomes (BSU38740, BPUM_3517, RBAM_035990)
- cydD (ABC membrane transporter (ATP-binding protein) required for cytochrome bd function): 3 of 11 genomes (BSU38730, BPUM_3516, RBAM_035980)
- yndG (Hypothetical protein): 3 of 11 genomes (BC1749, BLi02193, BPUM_1837)
- yndH (Hypothetical protein): 3 of 11 genomes (BC1750, BLi02192, BPUM_1836)
- yndJ (Putative integral inner membrane protein): 3 of 11 genomes (BC1751, BLi02191, BPUM_1835)
- pflB (Pyruvate formate-lyase (EC 2.3.1.54)): 3 of 11 genomes (BC0491, BLi02132, Aflv_2793)
- pflA (Pyruvate formate-lyase activating enzyme (EC 1.97.1.4)): 3 of 11 genomes (BC0492, BLi02131, Aflv_2794)
- qoxA (Cytochrome aa3-600 quinol oxidase (subunit II) (EC 1.9.3.-)): 2 of 11 genomes (OB2253, Aflv_0272)
- qoxB (Cytochrome aa3-600 quinol oxidase (subunit I) (EC 1.9.3.-)): 2 of 11 genomes (OB2254, Aflv_0273)
- qoxC (Cytochrome aa3-600 quinol oxidase (subunit III) (EC 1.9.3.-)): 2 of 11 genomes (OB2255, Aflv_0274)
- qoxD (Cytochrome aa3-600 quinol oxidase (subunit IV) (EC 1.9.3.-)): 2 of 11 genomes (OB2256, Aflv_0275)
- ywcJ (Formate/nitrite family of transporters): 2 of 11 genomes (BSU38060, BLi04135)
- ydbI (Putative integral inner membrane protein): 2 of 11 genomes (BSU04480, RBAM_004810)
- adhE (Alcohol dehydrogenase (EC 1.1.1.1), Fe-dependent; Acetaldehyde dehydrogenase (EC 1.2.1.10)): 2 of 11 genomes (BLi04290, Aflv_2814)
- coxA (Cytochrome c oxidase (B(O/a)3-type) chain II (EC 1.9.3.1)): 1 of 11 genomes (OB1745)
- coxB (Cytochrome c oxidase (B(O/a)3-type) chain I (EC 1.9.3.1)): 1 of 11 genomes (OB1746)
- adhB (Alcohol dehydrogenase (EC 1.1.1.1), Zn-dependent): 1 of 11 genomes (BC2220)
- nirS (Copper-containing nitrite reductase (EC 1.7.2.1)): 1 of 11 genomes (GK0767)
- nadA (Quinolinate synthetase (EC 4.1.99.-)): 1 of 11 genomes (Pjdr2_0068)
- nadB (L-aspartate oxidase (EC 1.4.3.16)): 1 of 11 genomes (Pjdr2_0069)
- nadC (Quinolinate phosphoribosyltransferase [decarboxylating] (EC 2.4.2.19)): 1 of 11 genomes (Pjdr2_0070)

Biological process: Energy metabolism
Effector: NADH
Regulator family: Rex
